Organism: Mycobacterium bovis (strain ATCC BAA-935 / AF2122/97)

Sub-pathway: phenylpyruvate from prephenate
Step 1 of 1: Prephenate dehydratase, gene pheA (BQ2027_MB3868C), UniProt Q7TVJ6, EC 4.2.1.51
  prephenate + H(+) = 3-phenylpyruvate + CO2 + H2O [RHEA:21648]

Pathway: L-phenylalanine biosynthesis (amino-acid biosynthesis) in Mycobacterium bovis (strain ATCC BAA-935 / AF2122/97).
